Operon: ywhK to ywhL operon
Species: Bacillus subtilis 168
Database: SubtiWiki

Genes in order:
1. ywhK (BSU_37450): unknown
2. ywhL (BSU_37440): unknown
